Organism: Homo sapiens
Source: CORUM
Purification: cosedimentation through density gradient
Reference: PMID 11714725

Subunits (4):
- ELP3 (elongator acetyltransferase complex subunit 3): Elongator complex protein 3
- ELP2 (elongator acetyltransferase complex subunit 2): Elongator complex protein 2
- ELP1 (elongator acetyltransferase complex subunit 1): Elongator complex protein 1
- ELP4 (elongator acetyltransferase complex subunit 4): Elongator complex protein 4

Complex: Elongator holo complex
The holo-Elongator complex has histone acetyltransferase activity directed against histone H3 and H4. Holo-Elongator interacts with RNA polymerase II. Two other subunits of the complex were found in the analysis, which have not been further characterized: p38, p30.
Functions: nucleus; DNA-templated transcription elongation; protein acetylation; protein deacetylation
